ASH1L
Type: protein
Organism: Homo sapiens
Identifier: Q9NR48
Protein name: Histone-lysine N-methyltransferase ASH1L

Targets:
- ASH1L increases the expression of NTRK2 by transcriptional regulation. PMID 35210569
- ASH1L represses the expression of NRXN1 by transcriptional regulation. PMID 27229316
- ASH1L up-regulates the activity of H3C1 by trimethylation at Lys37. PMID 21239497